4-(cytidine 5'-diphospho)-2-C-methyl-D-erythritol kinase
EC 2.7.1.148
Class: Transferases > Transferring phosphorus-containing groups > Phosphotransferases with an alcohol group as acceptor
Systematic name: ATP:4-(cytidine 5'-diphospho)-2-C-methyl-D-erythritol 2-phosphotransferase
Also called: CDP-ME kinase

Reaction:
  ATP + 4-(cytidine 5'-diphospho)-2-C-methyl-D-erythritol = ADP + 2-phospho-4-(cytidine 5'-diphospho)-2-C-methyl-D-erythritol

Reactions in KEGG:
  4-(Cytidine 5'-diphospho)-2-C-methyl-D-erythritol + ATP <=> 2-Phospho-4-(cytidine 5'-diphospho)-2-C-methyl-D-erythritol + ADP (R05634)

Substrates:
  ATP; 4-(cytidine 5'-diphospho)-2-C-methyl-D-erythritol

Products:
  ADP; 2-phospho-4-(cytidine 5'-diphospho)-2-C-methyl-D-erythritol

Pathways:
  Terpenoid backbone biosynthesis (map00900)
  Metabolic pathways (map01100)
  Biosynthesis of secondary metabolites (map01110)

Comment:
  The enzyme from Escherichia coli requires Mg2+ or Mn2+. Forms part of an alternative nonmevalonate pathway for terpenoid biosynthesis (for diagram, click here).

Orthologs:
  4-diphosphocytidyl-2-C-methyl-D-erythritol kinase (ispE, K00919): Arabidopsis CDPMEK; E. coli ispE

History:
  EC 2.7.1.148 created 2001

References:
  Luttgen H et al. Biosynthesis of terpenoids: YchB protein of Escherichia coli phosphorylates the 2-hydroxy group of 4-diphosphocytidyl-2C-methyl-D-erythritol. Proc Natl Acad Sci U S A 97:1062-7 (2000) PMID:10655484
  Kuzuyama T et al. Studies on the nonmevalonate pathway: conversion of 4-(cytidine 5'-diphospho)-2-C-methyl-D-erythritol to its 2-phospho derivative by 4-(cytidine 5'-diphospho)-2-C-methyl-D-erythritol kinase. Tetrahedron Lett 41:2925-2928 (2000)
